3-oxo-(13Z,16Z,19Z,22Z,25Z)-octacosapentaenoyl-CoA + NADPH + H(+) = (3R)-hydroxy-(13Z,16Z,19Z,22Z,25Z)-octacosapentaenoyl-CoA + NADP(+)
Rhea reaction RHEA:39495

Left side:
- 3-oxo-(13Z,16Z,19Z,22Z,25Z)-octacosapentaenoyl-CoA [(13Z,16Z,19Z,22Z,25Z)-3-oxooctacosapentaenoyl-CoA(4−)]: CHEBI:74230; formula C49H74N7O18P3S, charge -4; SMILES CC/C=C\C/C=C\C/C=C\C/C=C\C/C=C\CCCCCCCCCC(=O)CC(=O)SCCNC(=O)CCNC(=O)[C@H](O)C(C)(C)COP(=O)([O-])OP(=O)([O-])OC[C@H]1O[C@@H](n2cnc3c(N)ncnc32)[C@H](O)[C@@H]1OP(=O)([O-])[O-]
- NADPH [NADPH(4−)]: CHEBI:57783; formula C21H26N7O17P3, charge -4; SMILES NC(=O)C1=CN([C@@H]2O[C@H](COP(=O)([O-])OP(=O)([O-])OC[C@H]3O[C@@H](n4cnc5c(N)ncnc54)[C@H](OP(=O)([O-])[O-])[C@@H]3O)[C@@H](O)[C@H]2O)C=CC1
- H(+) [hydron]: CHEBI:15378; formula H, charge 1; SMILES [H+]
Right side:
- (3R)-hydroxy-(13Z,16Z,19Z,22Z,25Z)-octacosapentaenoyl-CoA [(3R,13Z,16Z,19Z,22Z,25Z)-3-hydroxyoctacosapentaenoyl-CoA(4−)]: CHEBI:76468; formula C49H76N7O18P3S, charge -4; SMILES CC/C=C\C/C=C\C/C=C\C/C=C\C/C=C\CCCCCCCCC[C@@H](O)CC(=O)SCCNC(=O)CCNC(=O)[C@H](O)C(C)(C)COP(=O)([O-])OP(=O)([O-])OC[C@H]1O[C@@H](n2cnc3c(N)ncnc32)[C@H](O)[C@@H]1OP(=O)([O-])[O-]
- NADP(+) [NADP(3−)]: CHEBI:58349; formula C21H25N7O17P3, charge -3; SMILES NC(=O)c1ccc[n+]([C@@H]2O[C@H](COP(=O)([O-])OP(=O)([O-])OC[C@H]3O[C@@H](n4cnc5c(N)ncnc54)[C@H](OP(=O)([O-])[O-])[C@@H]3O)[C@@H](O)[C@H]2O)c1
Reaction SMILES (left to right): CC/C=C\C/C=C\C/C=C\C/C=C\C/C=C\CCCCCCCCCC(=O)CC(=O)SCCNC(=O)CCNC(=O)[C@H](O)C(C)(C)COP(=O)([O-])OP(=O)([O-])OC[C@H]1O[C@@H](N2C=NC3=C2N=CN=C3N)[C@H](O)[C@@H]1OP(=O)([O-])[O-].NC(=O)C1=CN([C@@H]2O[C@H](COP(=O)([O-])OP(=O)([O-])OC[C@H]3O[C@@H](N4C=NC5=C4N=CN=C5N)[C@H](OP(=O)([O-])[O-])[C@@H]3O)[C@@H](O)[C@H]2O)C=CC1.[H+]>>CC/C=C\C/C=C\C/C=C\C/C=C\C/C=C\CCCCCCCCC[C@@H](O)CC(=O)SCCNC(=O)CCNC(=O)[C@H](O)C(C)(C)COP(=O)([O-])OP(=O)([O-])OC[C@H]1O[C@@H](N2C=NC3=C2N=CN=C3N)[C@H](O)[C@@H]1OP(=O)([O-])[O-].NC(=O)C1=CC=C[N+]([C@@H]2O[C@H](COP(=O)([O-])OP(=O)([O-])OC[C@H]3O[C@@H](N4C=NC5=C4N=CN=C5N)[C@H](OP(=O)([O-])[O-])[C@@H]3O)[C@@H](O)[C@H]2O)=C1
Status: approved, chemically balanced.
Gene Ontology function: GO:0018454 acetoacetyl-CoA reductase activity
Specific form of: a very-long-chain (3R)-3-hydroxyacyl-CoA + NADP(+) = a very-long-chain 3-oxoacyl-CoA + NADPH + H(+) (RHEA:48680)

Literature: PMID:12482854
